The Inorganic Cation (H+/Na+,Li+,K+) Antiporter (ICA) Family (TC 2.A.135)
============================================================

Transporter Classification Database family. Class 2: Electrochemical Potential-driven Transporters; subclass 2.A: Porters (uniporters, symporters, antiporters).

The Inorganic Cation (Na+(Li+, K+)/H+) Antiporter (ICA) Family

Genomic DNA was screened for novel Na+/H+ antiporter genes from Halomonas zhaodongensis by selection in Escherichia coli KNabc lacking three major Na+/H+ antiporters (Meng et al. 2017). Co-expression of two genes designated umpAB, encoding paired homologous unknown membrane proteins belonging to DUF1538 family (Pfam # PF07556), were found to confer E. coli KNabc tolerance to 0.4 M NaCl and 30 mM LiCl, and an alkaline pH resistance at 8.0. UmpAB localize as a hetero-dimer in the cytoplasmic membrane and exhibits pH-dependent Na+(Li+, K+)/H+ antiport activity at a wide pH range of 6.5 to 9.5 with an optimal pH at 9.0. Neither UmpA nor UmpB showed homology with previously known single-gene or multi-gene Na+/H+ antiporters, and thus, UmpAB represents a novel two-component Na+(Li+, K+)/H+ antiporter (Meng et al. 2017).

Many other proteins proved to be members of this family. Those in subfamily 1 have 7 or (duplicated) 14 TMSs, while those in subfamily 2 have fewer TMSs, usually 4 or 5 TMSs. They may be of smaller sizes (as suggested by the large number of homologues of about this size) or may be fragments of the larger proteins. This family was previously assigned to TC# 9.A.336.